#; citM-yflN

Organism: Bacillus subtilis 168
Source: DBTBS 4.1

Genes; Synonyms; Direction; Genome position; function, COG ID and conserved groups, where given
citM; yflO; +; 834383..835684; COG2851C; citM-BAC
yflN; +; 835740..836534; COG0491R
Operon evidence: Northern blotting (2.4 kb transcript)
Reference: Yamamoto H, et al. (2000)
Comments: Northern blotting results in BSORF also show a monocistronic yflN transcript.
Binding factor
Regulation; Location; Absolute position; Binding seq.(cis-element); Experimental evidence
CcpA; Negative; +37:+59; 834348..834370; AAAATGTAAGCGGATTCATTTAA
Miwa Y, et al. (2000): RG
CitT; Positive; -36:-85; 834227..834277; ATCAAAAAGAACAAAACGGTTTTAAAAAATTAAAAATACAAAAAAACCAAA
Yamamoto H, et al. (2000): NB FT
CitT; Positive; -196:-168; 834116..834145; AACAGCAGGGAAACGAAACGGTTTTTAGAA
Yamamoto H, et al. (2000): NB FT
SigA; Promoter; -48:+12; 834264..834323; ACAAAAAAACCAAATTATTTACTTGCGGTTGGTTTTCCCATACGATGGCAAAAAGGCAAG
Yamamoto H, et al. (2000): PE
Terminator sequence; Absolute position; Position from stop codon; Free energy [kcal/mol]
Downstream of
TTTGACACCCGCACCACGCGGGTGTTTTTTATTGTTTTC >>>>>>> <<<<<<<
yflN
